Curated lipid reactions of one Homo sapiens enzyme (SwissLipids):

1. (9Z)-octadecenoyl-CoA(out) => (9Z)-octadecenoyl-CoA(in) (RHEA:45958)

Name of this entry: ABCD1 (ATP-binding cassette sub-family D member 1, P33897), Homo sapiens.